SPP1 (SGD:S000006059)
GO-CAM causal activity model. Organism: Saccharomyces cerevisiae S288C.

Annotated activities:
- SPP1 has chromatin binding [mutant phenotype: PMID 23246437]
- SPP1 has histone H3K4me3 reader activity [direct assay: PMID 17142463]
- SPP1 acts in regulation of DNA-templated transcription [mutant phenotype: PMID 11687631]
- SPP1 acts in subtelomeric heterochromatin formation [mutant phenotype: PMID 11805083]
- SPP1 acts in regulation of meiotic DNA double-strand break formation [mutant phenotype: PMID 23246437]
- SPP1 has zinc ion binding [automatically integrated combinatorial: PMID 30358795]
Other statements:
- SPP1 (contributes to histone H3K4 methyltransferase activity) [mutant phenotype: PMID 11752412]
- SPP1 (located in cytosol) [direct assay: PMID 22932476]
- SPP1 (located in nucleus) [direct assay: PMID 22932476]
- SPP1 (part of Set1C/COMPASS complex) [physical interaction: PMID 11687631]